Reaction: [(3R)-hydroxybutanoate]n (MNXM7687) + Poly[(R)-3-hydroxybutanoate]n-x (MNXM9037) = Poly[(R)-3-hydroxybutanoate]n (MNXM95603) + H2O (WATER)
Not balanced or not checked.
Compounds:
- [(3R)-hydroxybutanoate]n (MNXM7687; chebi:8298), C4H7O3, charge -1, SMILES C[C@@H](O)CC(=O)[O-]
- Poly[(R)-3-hydroxybutanoate]n-x (MNXM9037; keggC:C11551), C4H6O2*2, charge 0, SMILES [*]O[C@H](C)CC([*])=O
- Poly[(R)-3-hydroxybutanoate]n (MNXM95603; seedM:cpd13380)
- H2O (WATER; mnx:WATER), H2O, charge 0, SMILES [H]O[H]

The same reaction in each source database:
- SABIO-RK: H2O + Poly[(R)-3-hydroxybutanoate]n = Poly[(R)-3-hydroxybutanoate]n-x + Poly[(R)-3-hydroxybutanoate]x

Names: hydroxybutyrate-dimer hydrolase; poly(3-hydroxybutyrate) depolymerase
EC numbers: 3.1.1.22 (hydroxybutyrate-dimer hydrolase); 3.1.1.75 (poly(3-hydroxybutyrate) depolymerase)
Source identifiers: SABIO-RK 5388
MetaNetX MNXR132736
